MNXR170013: reaction in the MetaNetX namespace

Reaction: reduced [NADPH--hemoprotein reductase] + androst-4-ene-3,17-dione + O2 = oxidized [NADPH--hemoprotein reductase] + 16alpha-hydroxyandrost-4-ene-3,17-dione + H2O
Not balanced or not checked.
Compounds:
- reduced [NADPH--hemoprotein reductase] (MNXM1090405; rheaG:11964)
- androst-4-ene-3,17-dione (MNXM730402; chebi:16422), C19H26O2, charge 0, SMILES C[C@]12CCC(=O)C=C1CC[C@@H]1[C@@H]2CC[C@]2(C)C(=O)CC[C@@H]12
- O2 (MNXM735438; chebi:15379), O2, charge 0, SMILES O=O
- oxidized [NADPH--hemoprotein reductase] (MNXM1090406; rheaG:11965)
- 16alpha-hydroxyandrost-4-ene-3,17-dione (MNXM5426; chebi:27582), C19H26O3, charge 0, SMILES C[C@]12CCC(=O)C=C1CC[C@@H]1[C@@H]2CC[C@]2(C)C(=O)[C@H](O)C[C@@H]12
- H2O (WATER; mnx:WATER), H2O, charge 0, SMILES [H]O[H]

The same reaction in each source database:
- Rhea 53228: androst-4-ene-3,17-dione + reduced [NADPH--hemoprotein reductase] + O2 = 16alpha-hydroxyandrost-4-ene-3,17-dione + oxidized [NADPH--hemoprotein reductase] + H2O + H(+)
